Curated chemical-gene interactions, Comparative Toxicogenomics Database
Organism: Mus musculus

The compound results in increased activity of protein:
- Il18, Il1a (PMID 15840424)

Interactions in context:
- [the compound co-treated with Sodium Dodecyl Sulfate] results in increased expression of IFNG protein (PMID 12062936)
- [the compound co-treated with Sodium Dodecyl Sulfate] results in increased expression of IL4 protein (PMID 12062936)

Compound: diethylamine (MeSH C034281)
